Tryptophan metabolism in Streptomyces albus J1074
Subsystem of Salb-GEM, a genome-scale metabolic model of Streptomyces albus J1074. It holds 9 reactions and 6 genes.
The model file names no subsystems; reactions are grouped by the subsystem or pathway that their identifiers have in BiGG, VMH, KEGG or MetaCyc, so a group may be only a fragment of its pathway.

1. 3-Hydroxy-L-kynurenine hydrolase, EC 3.7.1.3
   H2O + 3-Hydroxy-L-kynurenine => 3-Hydroxyanthranilate + L-Alanine  (cytoplasm)
   Genes: XNR_3201
   Note: Included by getModelFromHomology

2. L-Tryptophan:oxygen 2,3-oxidoreductase (decyclizing), EC 1.13.11.11
   O2 + L-Tryptophan => L-Formylkynurenine  (cytoplasm)
   Genes: XNR_3200 or XNR_5880
   Note: Included by getModelFromHomology

3. N-Formyl-L-kynurenine amidohydrolase, EC 3.5.1.9
   L-Formylkynurenine + H2O => L-Kynurenine + Formate + H+  (cytoplasm)
   Genes: XNR_3202
   Note: Included by getModelFromHomology

4. kynureninase, EC 3.7.1.3
   L-Kynurenine + H2O => L-Alanine + Anthranilate + H+  (cytoplasm)
   Genes: XNR_3201
   Note: Included by getModelFromHomology

5. L-Formylkynurenine hydrolase, EC 3.7.1.3
   L-Formylkynurenine + H2O => L-Alanine + H+ + N-Formylanthranilate  (cytoplasm)
   Genes: XNR_3201
   Note: Included by getModelFromHomology

6. Tryptamine:oxygen oxidoreductase(deaminating), EC 1.4.3.22, 1.4.3.4
   H2O + O2 + Tryptamine <=> Hydrogen peroxide + Ammonium + Indole-3-acetaldehyde  (cytoplasm)
   Genes: XNR_5488
   Note: Additional reactions based on new genes from KEGG

7. 5-Hydroxytryptamine:oxygen oxidoreductase(deaminating)(flavin-containing), EC 1.4.3.4
   H2O + O2 + Serotonin <=> Hydrogen peroxide + Ammonium + 5-Hydroxyindoleacetaldehyde  (cytoplasm)
   Genes: XNR_5488
   Note: Additional reactions based on new genes from KEGG

8. 3-Indoleacetonitrile aminohydrolase, EC 3.5.5.1
   2 H2O + 3-Indoleacetonitrile <=> indole-3-acetate + Ammonium  (cytoplasm)
   Genes: XNR_1372
   Note: Additional reactions based on new genes from KEGG

9. 3-Hydroxykynurenamine:oxygen oxidoreductase(deaminating)(flavin-containing), EC 1.4.3.4
   O2 + 3-Hydroxykynurenamine => Hydrogen peroxide + Ammonium + 4,8-Dihydroxyquinoline  (cytoplasm)
   Genes: XNR_5488
   Note: Additional reactions based on new genes from KEGG